Pathway figure: TORC1 processes numerous signals and controls diverse sets of pathways
Paper: SEA you later alli-GATOR – a dynamic regulator of the TORC1 stress response pathway. Svetlana Dokudovskaya, et al. J Cell Sci. 2015 Jun 15;128(12):2219-2228. PMC4487016, F1

Caption: TORC1 processes numerous signals and controls diverse sets of pathways. TORC1 is activated by growth factors, nutrients, infectious agents and oncogenes, and is inhibited by stress and rapamycin. The axis of amino acid signaling that is controlled by the SEA/GATOR complex is highlighted in blue.
